Subunit: USP7
Organism: Homo sapiens

Complexes listed under this subunit:
- MDM4, USP7 [PDB; PDB:3mqr]
- USP7, MCMBP [PDB; PDB:4kg9]
- UBE2E1, USP7 [PDB; PDB:4jjq]
- USP7 x2, UHRF1 x2 [PDB; PDB:5c6d]
- RNF169 x4, USP7 x4 [PDB; PDB:5gg4]
- MDM2, USP7 [PDB; PDB:3mqs, PDB:2fop]
- DAXX-MDM2-USP7 complex: MDM2, USP7, DAXX [CORUM; PMID 16845383]
- KMT2E-OGT-USP7 complex: OGT, KMT2E, USP7 [CORUM; PMID 26678539]
- STIP-USP7-Mdm2 complex: MDM2, USP7, TFIP11 [CORUM; PMID 26460617]
- HT_DM_Cluster371: RNF113A, RNF113B, USP7 [Compleat; PMID 22036573]
- DNMT1, USP7 [PDB; PDB:4yoc, PDB:4z96, PDB:4z97, PDB:9k2w, PDB:9k2x]
- TSPY1-TSPYL5-USP7 complex: TSPY1, TSPYL5, USP7 [CORUM; PMID 29748603]
- USP7-MAGEL2-TRIM27 complex: TRIM27, USP7, MAGEL2 [CORUM; PMID 26365382]
- USP7 x2 [PDB; PDB:9fit, PDB:9fip, PDB:5whc, PDB:4pyz, PDB:9del, PDB:5n9t, PDB:9fis, PDB:7xhh]
- USP7-TRIM27 ubiquitinase/deubiquitinase complex: TRIM27, USP7 [ComplexPortal, KEGG-MEDICUS; PMID 30807924, 14755292, 24144979, 29688809]